IAA-Glu (cpd27279) in ModelSEED biochemistry

formula C15H14N2O5, charge -2, mass 304.0; SMILES O=C([O-])CC[C@H](NC(=O)Cc1c[nH]c2ccccc12)C(=O)[O-]; InChIKey YRKLGWOHYXIKSF-LBPRGKRZSA-L

Synonyms: (indol-3-yl)acetyl-L-glutamate; indole-3-acetyl-Glu; indole-3-acetyl-L-glutamate; indole-3-acetyl-glutamate; indole-3-acetyl-glutamic acid

MetaCyc INDOLE-3-ACETYL-GLU

Formed in:
- ATP + L-Glutamate + Indoleacetate <=> PPi + AMP + H+ + IAA-Glu (rxn23823, EC 6.3.-.-)
- L-Glutamate + Indoleacetate <=> H2O + IAA-Glu (rxn30814)
Consumed in:
- Glucosylated-Glucose-Acceptors + IAA-Glu <=> IAA-Glu-N-Glc + Non-Glucosylated-Glucose-Acceptors (rxn25353, EC 2.4.1.-)
- Glucosylated-Glucose-Acceptors + IAA-Glu <=> IAA-Glu-N-Glc (rxn40794)